Pathway: L-histidine biosynthesis
Organism: Salmonella typhi

Class: Amino-acid biosynthesis

Sub-pathway: L-histidine from 5-phospho-alpha-D-ribose 1-diphosphate
Step 1 of 9: ATP phosphoribosyltransferase, gene hisG (STY2280), UniProt Q8Z5K1, EC 2.4.2.17
  1-(5-phospho-beta-D-ribosyl)-ATP + diphosphate = 5-phospho-alpha-D-ribose 1-diphosphate + ATP [RHEA:18473]
  Cofactors: Mg(2+)
  Regulation: Feedback inhibited by histidine.
  Location: Cytoplasm
  Function: Catalyzes the condensation of ATP and 5-phosphoribose 1-diphosphate to form N'-(5'-phosphoribosyl)-ATP (PR-ATP). Has a crucial role in the pathway because the rate of histidine biosynthesis seems to be controlled primarily by regulation of HisG enzymatic activity.
  Evidence for the pathway: by sequence model
Step 2 of 9: Histidine biosynthesis bifunctional protein HisIE, gene hisI (STY2287), UniProt Q8Z5J6, EC 3.5.4.19, 3.6.1.31
  1-(5-phospho-beta-D-ribosyl)-ATP + H2O = 1-(5-phospho-beta-D-ribosyl)-5'-AMP + diphosphate + H(+) [RHEA:22828]
  1-(5-phospho-beta-D-ribosyl)-5'-AMP + H2O = 1-(5-phospho-beta-D-ribosyl)-5-[(5-phospho-beta-D-ribosylamino)methylideneamino]imidazole-4-carboxamide [RHEA:20049]
  Location: Cytoplasm
Step 3 of 9: Histidine biosynthesis bifunctional protein HisIE, gene hisI (STY2287), UniProt Q8Z5J6, EC 3.5.4.19, 3.6.1.31
  1-(5-phospho-beta-D-ribosyl)-ATP + H2O = 1-(5-phospho-beta-D-ribosyl)-5'-AMP + diphosphate + H(+) [RHEA:22828]
  1-(5-phospho-beta-D-ribosyl)-5'-AMP + H2O = 1-(5-phospho-beta-D-ribosyl)-5-[(5-phospho-beta-D-ribosylamino)methylideneamino]imidazole-4-carboxamide [RHEA:20049]
  Location: Cytoplasm
Step 4 of 9: 1-(5-phosphoribosyl)-5-[(5-phosphoribosylamino)methylideneamino] imidazole-4-carboxamide isomerase, gene hisA (STY2285), UniProt Q8Z5J7, EC 5.3.1.16
  1-(5-phospho-beta-D-ribosyl)-5-[(5-phospho-beta-D-ribosylamino)methylideneamino]imidazole-4-carboxamide = 5-[(5-phospho-1-deoxy-D-ribulos-1-ylimino)methylamino]-1-(5-phospho-beta-D-ribosyl)imidazole-4-carboxamide [RHEA:15469]
  Location: Cytoplasm
Step 5 of 9: Imidazole glycerol phosphate synthase subunit HisF, gene hisF (STY2286), UniProt P0A1R3, EC 4.3.2.10
  5-[(5-phospho-1-deoxy-D-ribulos-1-ylimino)methylamino]-1-(5-phospho-beta-D-ribosyl)imidazole-4-carboxamide + L-glutamine = D-erythro-1-(imidazol-4-yl)glycerol 3-phosphate + 5-amino-1-(5-phospho-beta-D-ribosyl)imidazole-4-carboxamide + L-glutamate + H(+) [RHEA:24793]
  Location: Cytoplasm
Step 5 of 9: Imidazole glycerol phosphate synthase subunit HisH, gene hisH (STY2284), UniProt P0A1R5, EC 4.3.2.10, 3.5.1.2
  5-[(5-phospho-1-deoxy-D-ribulos-1-ylimino)methylamino]-1-(5-phospho-beta-D-ribosyl)imidazole-4-carboxamide + L-glutamine = D-erythro-1-(imidazol-4-yl)glycerol 3-phosphate + 5-amino-1-(5-phospho-beta-D-ribosyl)imidazole-4-carboxamide + L-glutamate + H(+) [RHEA:24793]
  L-glutamine + H2O = L-glutamate + NH4(+) [RHEA:15889]
  Location: Cytoplasm
Step 6 of 9: Histidine biosynthesis bifunctional protein HisB, gene hisB (STY2283), UniProt Q8Z5J8, EC 3.1.3.15, 4.2.1.19
  D-erythro-1-(imidazol-4-yl)glycerol 3-phosphate = 3-(imidazol-4-yl)-2-oxopropyl phosphate + H2O [RHEA:11040]
  L-histidinol phosphate + H2O = L-histidinol + phosphate [RHEA:14465]
  Cofactors: Mg(2+), Zn(2+)
  Location: Cytoplasm
  Evidence for the pathway: by sequence model
Step 7 of 9: Histidinol-phosphate aminotransferase, gene hisC (STY2282), UniProt Q8Z5J9, EC 2.6.1.9
  L-histidinol phosphate + 2-oxoglutarate = 3-(imidazol-4-yl)-2-oxopropyl phosphate + L-glutamate [RHEA:23744]
  Cofactors: pyridoxal 5'-phosphate
  Evidence for the pathway: by sequence model
Step 8 of 9: Histidine biosynthesis bifunctional protein HisB, gene hisB (STY2283), UniProt Q8Z5J8, EC 3.1.3.15, 4.2.1.19
  D-erythro-1-(imidazol-4-yl)glycerol 3-phosphate = 3-(imidazol-4-yl)-2-oxopropyl phosphate + H2O [RHEA:11040]
  L-histidinol phosphate + H2O = L-histidinol + phosphate [RHEA:14465]
  Cofactors: Mg(2+), Zn(2+)
  Location: Cytoplasm
  Evidence for the pathway: by sequence model
Step 9 of 9: Histidinol dehydrogenase, gene hisD (STY2281), UniProt Q8Z5K0, EC 1.1.1.23
  L-histidinol + 2 NAD(+) + H2O = L-histidine + 2 NADH + 3 H(+) [RHEA:20641]
  Cofactors: Zn(2+)
  Function: Catalyzes the sequential NAD-dependent oxidations of L-histidinol to L-histidinaldehyde and then to L-histidine.
  Evidence for the pathway: by sequence model
